# E3 ubiquitin-protein ligase ATL41
KEGG ortholog K19038
Symbol: ATL41
EC: 2.3.2.27

## Functional classification
* KEGG Orthology (KO) > Brite Hierarchies > Protein families: genetic information processing > Ubiquitin system
* Enzymes > 2. Transferases > 2.3  Acyltransferases > 2.3.2  Aminoacyltransferases > 2.3.2.27  RING-type E3 ubiquitin transferase
* Ubiquitin system > Ubiquitin ligases (E3) > Single Ring-finger type E3 > ATL proteins

## Genes in model organisms
* Arabidopsis thaliana (thale cress): AT2G34000, AT2G42360
* Oryza sativa japonica (Japanese rice): 4325138

## References
* Stone SL et al. Functional analysis of the RING-type ubiquitin ligase family of Arabidopsis. Plant Physiol 137:13-30 (2005) PMID:15644464
